microRNA: hsa-miR-519d-3p
Species: Mus musculus
Database: miRTarBase
Content: experimentally tested microRNA to target interactions; genes are those of the organism named

Weak evidence from HITS-CLIP聽, PMID 24038734 (2):
Fem1a, Piwil2
